Organism: Helicobacter pylori (strain Shi470)

Sub-pathway: D-alanine from L-alanine
Step 1 of 1: Alanine racemase, gene alr (HPSH_04955), UniProt B2UU89, EC 5.1.1.1
  L-alanine = D-alanine [RHEA:20249]
  Cofactors: pyridoxal 5'-phosphate
  Function: Catalyzes the interconversion of L-alanine and D-alanine. May also act on other amino acids.
  Evidence for the pathway: by sequence model

Pathway: D-alanine biosynthesis (amino-acid biosynthesis) in Helicobacter pylori (strain Shi470).
